Type: synthetic organic

Targets:
CXCR3 [CXCR3] (antagonist; pIC50 8.5; human; PMID 36883854)
CXCR3 [CXCR3] (antagonist; pKd 8.3; human; PMID 36883854)

Ligand: ACT-777991